Reaction: sucrose:(1->6)-alpha-D-glucan 3-alpha-D-[(1->3)-alpha-D-glucosyl]-transferase
KEGG reaction R12349

## Equation
Sucrose + Dextran <=> D-Fructose + (1->6)-alpha-D-Glucan containing a (1->3)-alpha-D-glucose branch

## Compounds
* Sucrose (C00089, C12H22O11)
* D-Fructose (C00095, C6H12O6)
* Dextran (C00372, (C12H20O10)n)
* (1->6)-alpha-D-Glucan containing a (1->3)-alpha-D-glucose branch (C22097, (C18H30O15)n)

## Enzymes
* alpha-(1->3) branching sucrase (EC 2.4.1.362)
